Sox1 (MGI:MGI:98357)
GO-CAM causal activity model. Organism: Mus musculus.

Annotated activities:
- Sox1 has DNA binding [direct assay: PMID 8625802]
- Sox1 acts causally upstream of or within forebrain neuron differentiation (occurs in telencephalon) [mutant phenotype: PMID 15882093]
- Sox1 acts causally upstream of or within forebrain development (results in development of corpus striatum) [mutant phenotype: PMID 15882093]
- Sox1 acts causally upstream of or within cellular response to leukemia inhibitory factor [direct assay: PMID 20439489]
- Sox1 acts causally upstream of or within forebrain neuron development (occurs in foregut-midgut junction mesenchyme) [mutant phenotype: PMID 15882093]
- Sox1 acts causally upstream of or within forebrain neuron development (occurs in olfactory tubercle) [mutant phenotype: PMID 15882093]
- Sox1 acts causally upstream of or within ventral spinal cord interneuron specification [mutant phenotype: PMID 20844123]
- Sox1 acts causally upstream of or within neuron migration (occurs in corpus striatum) [mutant phenotype: PMID 15882093]
- Sox1 acts causally upstream of or within lens morphogenesis in camera-type eye [mutant phenotype: PMID 9512512]
- Sox1 has sequence-specific DNA binding; input Cryaa; occurs in crystallin accumulating cell; occurs in lens fiber [direct assay: PMID 9512512]
Other statements:
- Sox1 (located in nucleus (part of crystallin accumulating cell; part of eye)) [direct assay: PMID 9512512]
- Sox1 (located in nucleus (part of crystallin accumulating cell; part of lens fiber)) [direct assay: PMID 9512512]
- Sox1 (located in nucleus (part of lens vesicle anterior epithelium; part of epithelial cell)) [direct assay: PMID 9512512]